RNASE12 (Homo sapiens): relations recorded in Comparative Toxicogenomics Database

RNASE12 is affected by benzo[a]pyrene [PMID 27901495].